Organism: Homo sapiens

Complexes listed under this subunit:
- [this subunit] x16 [PDB; PDB:1yde, PDB:5ics]
- HT_DM_Cluster318: CBR4, HSD17B8, [this subunit] [Compleat; PMID 22036573]

Subunit: HSD17B14